Rex1 regulon
Thermotoga maritima MSB8, RegPrecise 3

Biological process: Energy metabolism
Effector: NADH
Regulator family: Rex
Regulator locus tag: TM1427
Regulog: Rex1 - Thermotogales
Regulator type: Transcription factor
Regulation mode: repressor
Size: 8 genes in 1 operons
Method: comparative genomics reconstruction; positions are relative to the first gene's start codon

Regulated operons:
- TM1420-TM1421-TM1421-TM1423-hydC-hydB-hydA-rex1. Site: TTGTGAAGTAGGTAACAA at -95 (score 6.6). Genes: TM1420: Fe-hydrogenase, thioredoxin subunit, 2Fe-2S cluster binding protein; TM1421: Fe-hydrogenase, 2Fe-2S iron-sulfur cluster binding protein; TM1421 (TM1422): Fe-hydrogenase, 2Fe-2S iron-sulfur cluster binding protein; TM1423: predicted protein serine/threonine phosphatase; hydC (TM1424): Fe-hydrogenase, gamma subunit, FeS cluster containing; hydB (TM1425): Fe-hydrogenase, beta subunit, FeS cluster, FMN, NAD(P)H dehydrogenase activity; hydA (TM1426): Fe-hydrogenase, alpha subunit, FeS cluster, hydrogenase activity; rex1 (TM1427): Redox sensitive transcriptional regulator paralog, Rex family.
